Organism: Oenococcus oeni (strain ATCC BAA-331 / PSU-1)

Sub-pathway: L-leucine from 3-methyl-2-oxobutanoate
Step 2 of 4: 3-isopropylmalate dehydratase large subunit, gene leuC (OEOE_1725), UniProt Q04DA3, EC 4.2.1.33
  (2R,3S)-3-isopropylmalate = (2S)-2-isopropylmalate [RHEA:32287]
  Cofactors: [4Fe-4S] cluster
  Evidence for the pathway: by sequence model
Step 2 of 4: 3-isopropylmalate dehydratase small subunit, gene leuD (OEOE_1726), UniProt Q04DA2, EC 4.2.1.33
  (2R,3S)-3-isopropylmalate = (2S)-2-isopropylmalate [RHEA:32287]
  Function: Catalyzes the isomerization between 2-isopropylmalate and 3-isopropylmalate, via the formation of 2-isopropylmaleate.
  Evidence for the pathway: by sequence model

Pathway: L-leucine biosynthesis (amino-acid biosynthesis) in Oenococcus oeni (strain ATCC BAA-331 / PSU-1).
